Organism: Neisseria meningitidis serogroup C (strain 053442)

Member: Anhydro-N-acetylmuramic acid kinase, gene anmK (NMCC_1765), UniProt A9M2L4, EC 2.7.1.170
  1,6-anhydro-N-acetyl-beta-muramate + ATP + H2O = N-acetyl-D-muramate 6-phosphate + ADP + H(+) [RHEA:24952]
  Evidence for the pathway: by sequence model

Pathway: 1,6-anhydro-N-acetylmuramate degradation (amino-sugar metabolism) in Neisseria meningitidis serogroup C (strain 053442).
